# Ptgr1, prostaglandin reductase 1 (Mus musculus)

Lipid-related gene in the LIPID MAPS Proteome Database (LMP003846). Gene ID 67103. UniProt Q91YR9.

Synonyms: 2510002C21Rik; Ltb4dh; Zadh3
Alternate names: prostaglandin reductase 1; PRG-1; 15-oxoprostaglandin 13-reductase; leukotriene B4 12-hydroxydehydrogenase; NADP-dependent leukotriene B4 12-hydroxydehydrogenase
Map Location: 4 4 C1
EC Number: 1.3.1.-
Catalytic Activity: 11-alpha-hydroxy-9,15-dioxoprost-5-enoate + NAD(P)(+) = (5Z)-(13E)-11-alpha-hydroxy-9,15-dioxoprosta-5,13- dienoate + NAD(P)H.
Catalytic Activity: A n-alkanal + NAD(P)(+) = an alk-2-enal + NAD(P)H.
Function: Functions as 15-oxo-prostaglandin 13-reductase and acts on 15-oxo-PGE1, 15-oxo-PGE2 and 15-oxo-PGE2-alpha. Has no activity towards PGE1, PGE2 and PGE2-alpha. Catalyzes the conversion of leukotriene B4 into its biologically less active metabolite, 12- oxo-leukotriene B4. This is an initial and key step of metabolic inactivation of leukotriene B4 (By similarity). {ECO:0000250}.
Similarity: Belongs to the NADP-dependent oxidoreductase L4BD family. {ECO:0000305}.
Subcellular Location: Cytoplasm {ECO:0000250}.
Subunit: Monomer or homodimer. {ECO:0000250}.
BioCyc pathways: sphingosine and sphingosine-1-phosphate metabolism
Reactome pathways: Synthesis of Leukotrienes (LT) and Eoxins (EX); Synthesis of Lipoxins (LX); Synthesis of Prostaglandins (PG) and Thromboxanes (TX)
GO function: 13-prostaglandin reductase activity (IEA); 15-oxoprostaglandin 13-oxidase activity (IEA); 2-alkenal reductase [NAD(P)] activity (IEA); zinc ion binding (IEA)
GO process: response to toxic substance (IEA)
GO component: cytoplasm (IEA); extracellular vesicular exosome (IEA)
Domains: Alcohol dehydrogenase superfamily, zinc-type; Alcohol dehydrogenase, C-terminal; GroES (chaperonin 10)-like; Leukotriene B4 12-hydroxydehydrogenase/15-oxo-prostaglandin 13-reductase; NAD(P)-binding domain